CMP-3-deoxy-D-manno-octulosonate biosynthesis in Paracidovorax citrulli (strain AAC00-1) (Acidovorax citrulli)

Class: Nucleotide-sugar biosynthesis

Sub-pathway: CMP-3-deoxy-D-manno-octulosonate from 3-deoxy-D-manno-octulosonate and CTP
Step 1 of 1: 3-deoxy-manno-octulosonate cytidylyltransferase, gene kdsB (Aave_2562), UniProt A1TQ97, EC 2.7.7.38
  3-deoxy-alpha-D-manno-oct-2-ulosonate + CTP = CMP-3-deoxy-beta-D-manno-octulosonate + diphosphate [RHEA:23448]
  Location: Cytoplasm
  Function: Activates KDO (a required 8-carbon sugar) for incorporation into bacterial lipopolysaccharide in Gram-negative bacteria.
  Evidence for the pathway: by sequence model
